Periostin is involved in the pathogenic process of eosinophils and Th2-type asthma
Periostin: its role in asthma and its potential as a diagnostic or therapeutic target. Wei Li, et al. Respir Res. 2015;16(1):57. PMC4437675, F1

Periostin is involved in the pathogenic process of eosinophils and Th2-type asthma. Briefly, allergens induce the secretion of IL-4 and IL-13 from certain immune cells, thereby stimulating eosinophils cells to produce periostin. Periostin, in turn through an autocrine pathway (indicated by the green colored receptors), acts on eosinophils to stimulate the adhesion of purified human blood eosinophils, while also enhancing their recruitment to an asthmatic airway. IL-5, IL-3, or GM-CSF can also stimulate the adhesion of purified human blood eosinophils, thereby leading to a vicious cycle. Macrophage produce periostin, and this can enhance the secretion of matrix metalloproteinases (MMPs). Furthermore, in the presence of histamine, expression of periostin by other cells is enhanced

Automatic matches of the figure's words to Homo sapiens gene names (unchecked): MMP17, MMP27, IL3, MMP2, MMP19, IL4, MMP16, MMP1, MMP20, MMP10, IL13, CSF2, MMP25, IL5, MMP7, MMP24, MMP21, MMP3, POSTN, MMP15, MMP14, MMP9, MMP28, MMP23B, MMP13, MMP8, MMP12, MMP11
